citronellal
Oryctolagus cuniculus, Comparative Toxicogenomics Database, MeSH C108217

Interactions in context:
- CYP2B4 protein results in increased metabolism of citronellal (PMID 1924356)
